Relations of Homo sapiens GUCY1B2 in Recon X, through Pathway Commons
The pairs below are inferred automatically from reactions and complexes. Any citations are for those, not for the pair itself.

GUCY1B2 catalyses a step that follows the step catalysed by ALDH1A3 [PMID 1352257, 7601467, 7761400, 7777544, 7954658, 8838319 and 9 more]; ALDH3A1 [PMID 1352257, 7601467, 7761400, 7777544, 7954658, 8838319 and 9 more]; ALDH3B1 [PMID 1352257, 7601467, 7761400, 7777544, 7954658, 8838319 and 9 more]; ALDH3B2 [PMID 1352257, 7601467, 7761400, 7777544, 7954658, 8838319 and 9 more]; ITPA [PMID 1352257, 7601467, 7761400, 7777544, 7954658, 8838319 and 9 more]; NME1 [PMID 1352257, 7601467, 7761400, 7777544, 7954658, 8838319 and 9 more]; NME2 [PMID 1352257, 7601467, 7761400, 7777544, 7954658, 8838319 and 9 more]; NME3 [PMID 1352257, 7601467, 7761400, 7777544, 7954658, 8838319 and 8 more]; NME6 [PMID 1352257, 7601467, 7761400, 7777544, 7954658, 8838319 and 8 more].
GUCY1B2 catalyses a step that precedes the step catalysed by ABCC4 [PMID 1352257, 7601467, 7761400, 7777544, 7954658, 8838319 and 13 more]; PDE10A [PMID 1352257, 1356371, 7601467, 7761400, 7777544, 7954658 and 31 more]; PDE11A [PMID 1352257, 1356371, 7601467, 7761400, 7777544, 7954658 and 31 more]; PDE1B [PMID 1352257, 1356371, 7601467, 7761400, 7777544, 7954658 and 31 more]; PDE1C [PMID 1352257, 7601467, 7761400, 7777544, 7954658, 8786098 and 24 more]; PDE3A [PMID 1352257, 7601467, 7761400, 7777544, 7954658, 8786098 and 24 more]; PDE5A [PMID 1352257, 1356371, 7601467, 7761400, 7777544, 7954658 and 31 more]; PDE6A [PMID 1352257, 1356371, 1720239, 1722240, 2155175, 2161380 and 43 more]; PDE6B [PMID 1352257, 1356371, 1720239, 1722240, 2155175, 2161380 and 43 more]; PDE6C [PMID 1352257, 7601467, 7761400, 7777544, 7954658, 8786098 and 24 more]; PDE6D [PMID 1352257, 7601467, 7761400, 7777544, 7954658, 8786098 and 24 more]; PDE6G [PMID 1352257, 1356371, 1720239, 1722240, 2155175, 2161380 and 43 more]; PDE6H [PMID 1352257, 7601467, 7761400, 7777544, 7954658, 8786098 and 24 more].
GUCY1B2 controls consumption of GTP(4-) [PMID 1352257, 1356371, 7601467, 7761400, 7777544, 7954658 and 13 more].
GUCY1B2 controls production of 3',5'-cyclic GMP(1-) [PMID 1352257, 7601467, 7761400, 7777544, 7954658, 8838319 and 8 more].
GUCY1B2 is in a complex with GUCY1A1; GUCY1A2.